Organism: Dugong dugon (Dugong) (Trichechus dugon)

Member: Cytochrome c oxidase subunit 1, gene MT-CO1, UniProt Q8W9N4, EC 7.1.1.9
  4 Fe(II)-[cytochrome c] + O2 + 8 H(+)(in) => 4 Fe(III)-[cytochrome c] + 2 H2O + 4 H(+)(out) [RHEA:11436]
  Cofactors: heme, Cu cation
  Location: Mitochondrion inner membrane; Multi-pass membrane protein
  Function: Component of the cytochrome c oxidase, the last enzyme in the mitochondrial electron transport chain which drives oxidative phosphorylation. The respiratory chain contains 3 multisubunit complexes succinate dehydrogenase (complex II, CII), ubiquinol-cytochrome c oxidoreductase (cytochrome b-c1 complex, complex III, CIII) and cytochrome c oxidase (complex IV, CIV), that cooperate to transfer electrons derived from NADH and succinate to molecular oxygen, creating an electrochemical gradient over the inner membrane that drives transmembrane transport and the ATP synthase. Cytochrome c oxidase is the component of the respiratory chain that catalyzes the reduction of oxygen to water. Electrons originating from reduced cytochrome c in the intermembrane space (IMS) are transferred via the dinuclear copper A center (CU(A)) of subunit 2 and heme A of subunit 1 to the active site in subunit 1, a binuclear center (BNC) formed by heme A3 and copper B (CU(B)). The BNC reduces molecular oxygen to 2 water molecules using 4 electrons from cytochrome c in the IMS and 4 protons from the mitochondrial matrix.
  Evidence for the pathway: by similarity

Pathway: oxidative phosphorylation (energy metabolism) in Dugong dugon (Dugong) (Trichechus dugon).
